Pathway figure: Pathophysiological mechanisms of the three stages in ALD: hepatic steatosis, steatohepatitis, and fibrosis/cirrhosis
Paper: The Purinergic P2X7 Receptor-NLRP3 Inflammasome Pathway: A New Target in Alcoholic Liver Disease?. Brendan Le Daré, et al. Int J Mol Sci. 2021 Feb;22(4):2139. PMC7926651, F3

Caption: Pathophysiological mechanisms of the three stages in ALD: hepatic steatosis, steatohepatitis, and fibrosis/cirrhosis. PAMPs: Pathogen-associated molecular patterns.
